EC 7.1.1.2: NADH:ubiquinone reductase (H(+)-translocating) (part 2 of 2)

- Metachirus nudicaudatus (Brown four-eyed opossum): MT-ND2 (Q5QSA4), MT-ND4L (Q5QS97)
- Methanocaldococcus jannaschii (strain ATCC 43067 / DSM 2661 / JAL-1 / JCM 10045 / NBRC 100440) (Methanococcus jannaschii): MJ0520 (Q57940)
- Metlapilcoatlus nummifer (Mexican jumping pitviper) (Atropoides nummifer): MT-ND4 (O03692)
- Metridium senile (Brown sea anemone) (Frilled sea anemone): ND1 (Q37556), ND2 (O47495), ND3 (Q35100), ND4L (O47492), ND4 (O47497), ND5 (Q35099), ND6 (O47498)
- Microcebus griseorufus (Gray-brown mouse lemur): MT-ND4L (Q591P2)
- Microcebus jollyae (Jolly's mouse lemur): MT-ND4L (Q591V2)
- Microcebus lehilahytsara (Goodman's mouse lemur): MT-ND4L (Q591Y0)
- Microcebus mamiratra (Claire's mouse lemur): MT-ND4L (Q00GF0)
- Microcebus ravelobensis (Golden-brown mouse lemur): MT-ND4L (Q94Q33)
- Microcebus sambiranensis (Sambirano mouse lemur): MT-ND4L (Q591Y8), MT-ND4 (Q591Y7)
- Microcebus simmonsi (Simmons's mouse lemur): MT-ND4L (Q591M6), MT-ND4 (Q591M5)
- Microtus pennsylvanicus (Meadow vole): MT-ND3 (O21519), MT-ND4L (O21520), MT-ND4 (O21521)
- Mirounga angustirostris (Northern elephant seal) (Macrorhinus angustirostris): MT-ND4L (Q679B3)
- Mirounga leonina (Southern elephant seal) (Phoca leonina): MT-ND4L (Q679B2)
- Mirza coquereli (Coquerel's giant mouse lemur) (Microcebus coquereli): MT-ND4L (Q94PA4)
- Mogera wogura (Japanese mole) (Mogera kobeae): MT-ND4L (Q7Y8E7)
- Molossus ater (Black mastiff bat): MT-ND2 (Q330E4)
- Monachus monachus (Mediterranean monk seal): MT-ND4L (Q679B0)
- Moniliophthora perniciosa (strain FA553 / isolate CP02) (Witches'-broom disease fungus) (Marasmius perniciosus): ND4L (Q6U7Y2)
- Monodelphis domestica (Gray short-tailed opossum): MT-ND1 (O78703), MT-ND4L (Q65CI5)
- Monodon monoceros (Narwhal) (Ceratodon monodon): MT-ND4L (Q70RN9)
- Mungos mungo (Banded mongoose): MT-ND2 (Q85PS1)
- Muntiacus crinifrons (Black muntjac) (Cervulus crinifrons): MT-ND4L (Q9B1C5)
- Muntiacus feae (Fea's muntjac) (Cervus feae): MT-ND4L (Q7IVV3)
- Muntiacus gongshanensis (Gongshan muntjac): MT-ND4L (Q7IVV2)
- Muntiacus vuquangensis (Giant muntjac) (Megamuntiacus vuquangensis): MT-ND4L (Q9B996)
- Murina florium (Flores tube-nosed bat): MT-ND1 (Q8M873)
- Murina suilla (Brown tube-nosed bat) (Vespertilio suillus): MT-ND1 (Q8M867)
- Mus musculus (Mouse): Ndufs1 (Q91VD9), Ndufs2 (Q91WD5), Ndufs3 (Q9DCT2), Ndufs7 (Q9DC70), Ndufs8 (Q8K3J1), Ndufv1 (Q91YT0), Ndufv2 (Q9D6J6), Mtnd1 (P03888), mt-Nd2 (P03893), mt-Nd3 (P03899), Mtnd4l (P03903), Mtnd4 (P03911), Mtnd5 (P03921), Mtnd6 (P03925)
- Mustela kathiah (Yellow-bellied weasel): MT-ND2 (Q2TGY1)
- Mycosarcoma maydis (Corn smut fungus) (Ustilago maydis): ND1 (Q0H8X5), ND2 (Q0H8Y9), ND3 (Q0H8Y8), ND4L (Q0H8X1), ND4 (Q0H8X6), ND5 (Q0H8X0), ND6 (Q0H8W8)
- Myosorex kihaulei (Kihaule's mouse shrew): MT-ND2 (Q2TQ13)
- Myotis simus (Velvety myotis): MT-ND2 (Q330C4)
- Myrmecophaga tridactyla (Giant anteater): MT-ND1 (Q70Y29)
- Mystacina tuberculata (New Zealand lesser short-tailed bat): MT-ND4L (Q58F60)
- Mytilus edulis (Blue mussel): ND1 (Q00860), ND2 (Q00229), ND3 (Q00568), ND4L (Q00230), ND4 (Q00231), ND5 (Q00232), ND6 (Q00570)
- Myxine glutinosa (Atlantic hagfish): MT-ND1 (O21077), MT-ND2 (O21078), MT-ND3 (Q9G2X1), MT-ND4L (Q9G2X0), MT-ND4 (Q9G2W9), MT-ND5 (Q9G2W8), MT-ND6 (Q9G2W7)
- Nandinia binotata (African palm civet): MT-ND2 (Q85PQ3)
- Nasalis larvatus (Proboscis monkey): MT-ND4L (Q15GR0)
- Nasua nasua (Ring-tailed coati): MT-ND2 (Q2TGY4)
- Natalus stramineus (Mexican funnel-eared bat): MT-ND2 (Q330B4)
- Natalus tumidirostris (Trinidadian funnel-eared bat): MT-ND2 (Q330B3)
- Necromys lactens (Rufous-bellied bolo mouse) (Bolomys lactens): MT-ND3 (O21540)
- Nelsonia neotomodon (Diminutive woodrat): MT-ND3 (O21572)
- Neofelis nebulosa (Clouded leopard): MT-ND4L (Q072K5)
- Neogale vison (American mink) (Mustela vison): MT-ND4L (Q679A0)
- Neomonachus schauinslandi (Hawaiian monk seal) (Monachus schauinslandi): MT-ND4L (Q679B1)
- Neophoca cinerea (Australian sea lion): MT-ND4L (Q08HG7)
- Neotoma floridana (Eastern woodrat) (Mus floridanus): MT-ND3 (O21578)
- Neotoma lepida (Desert woodrat): MT-ND3 (O21575)
- Nephelomys albigularis (Tomes's rice rat) (Oryzomys albigularis): MT-ND4L (O21558)
- Nephroselmis olivacea (Green alga): NAD7 (Q9TC96)
- Neurospora crassa (strain ATCC 24698 / 74-OR23-1A / CBS 708.71 / DSM 1257 / FGSC 987): nuo78 (P24918), nuo-49 (P22142), nuo-31 (P23710), G17A4.170 (O47950), nuo21.3c (Q12644), nuo-51 (P24917), nuo-24 (P40915), ndh-1 (P08774), ndh-2 (Q35140), ndh-3 (Q35141), ndh-4L (P05509), ndh-4 (P0CY44), ndh-5 (P05510), ndh-6 (P0CY45), B13D24.010 (P25710), nuo17.8 (P42116), nuo20.9 (Q02854), 20H10.080 (P19968)
- Nicotiana sylvestris (Wood tobacco) (South American tobacco): NAD7 (Q36450)
- Nicotiana tabacum (Common tobacco): O24143
- Notamacropus eugenii (Tammar wallaby) (Macropus eugenii): MT-ND1 (O78704)
- Notiomys edwardsii (Edwards's long-clawed mouse): MT-ND3 (O21543)
- Notoryctes typhlops (Southern marsupial mole) (Psammoryctes typhlops): MT-ND1 (O78709), MT-ND4L (Q5QRZ3)
- Nyctalus noctula (Noctule bat): MT-ND1 (O80003)
- Nyctalus plancyi velutinus (Fine-haired noctule) (Nyctalus velutinus): MT-ND1 (Q8M881)
- Nycticebus coucang (Malaysian slow loris) (Tardigradus coucang): MT-ND1 (O78697), MT-ND4L (Q94Z64)
- Nyctimene aello (Broad-striped tube-nosed fruit bat) (Nyctimene celaeno): MT-ND2 (Q330A5)
- Nyctimene albiventer (Common tube-nosed fruit bat): MT-ND2 (Q330A4)
- Nyctomys sumichrasti (Sumichrast's vesper rat): MT-ND4L (O21535)
- Nyctophilus arnhemensis (Northern long-eared bat): MT-ND2 (Q330C3)
- Nyctotherus ovalis (Ciliate protozoan): nad7 (Q5DUX5), nad5 (Q5DUY0)
- Ochotona collaris (Collared pika): MT-ND4L (Q953J9)
- Ochotona princeps (Southern American pika): MT-ND4L (Q70UT9)
- Ochrotomys nuttalli (Golden mouse) (Peromyscus nuttalli): MT-ND3 (O21587)
- Odobenus rosmarus rosmarus (Atlantic walrus): MT-ND4L (Q8LWS1)
- Oenothera berteroana (Bertero's evening primrose): ND1 (P31839), ND2 (P93401), ND3 (P18630), ND5 (P10330)
- Ommatophoca rossii (Ross seal): MT-ND4L (Q679B9)
- Oncorhynchus clarkii (Cutthroat trout) (Salmo clarkii): MT-ND4L (P69306)
- Oncorhynchus gorbuscha (Pink salmon) (Salmo gorbuscha): MT-ND3 (P20686), MT-ND4L (P69303)
- Oncorhynchus keta (Chum salmon) (Salmo keta): MT-ND3 (Q35262)
- Oncorhynchus kisutch (Coho salmon) (Salmo kisutch): MT-ND3 (P20687), MT-ND4L (P69304)
- Oncorhynchus masou (Cherry salmon) (Masu salmon): MT-ND3 (Q37108), MT-ND4L (Q37131)
- Oncorhynchus mykiss (Rainbow trout) (Salmo gairdneri): MT-ND1 (P48174), MT-ND2 (P48175), MT-ND3 (P11629), MT-ND4L (P69302), MT-ND4 (P11631), MT-ND5 (P48176), MT-ND6 (P48177)
- Oncorhynchus nerka (Sockeye salmon) (Salmo nerka): MT-ND3 (P20688), MT-ND4L (P69305)
- Oncorhynchus tshawytscha (Chinook salmon) (Salmo tshawytscha): MT-ND3 (P25707), MT-ND4L (P69307)
- Onychomys leucogaster (Northern grasshopper mouse): MT-ND3 (O21595)
- Ornithorhynchus anatinus (Duckbill platypus): MT-ND1 (Q37717), MT-ND2 (Q36451), MT-ND3 (Q36456), MT-ND4L (Q36457), MT-ND4 (Q36458), MT-ND5 (Q36459), MT-ND6 (Q36460)
- Orycteropus afer (Aardvark): MT-ND4L (Q9XMJ3)
- Oryctolagus cuniculus (Rabbit): MT-ND1 (O79427), MT-ND2 (O79428), MT-ND3 (O79434), MT-ND4L (O79435), MT-ND4 (O79436), MT-ND5 (O79437), MT-ND6 (O79438)
- Oryza sativa subsp. japonica (Rice): NAD9 (Q35322)
- Oryzomys palustris (Marsh rice rat): MT-ND3 (O21560)
- Oryzorictes hova (Hova rice tenrec): MT-ND2 (Q71MY2)
- Osgoodomys banderanus (Michoacan deer mouse) (Peromyscus banderanus): MT-ND3 (O21601)
- Osphranter robustus (Wallaroo) (Macropus robustus): MT-ND1 (P92659), MT-ND2 (P92660), MT-ND3 (P92666), MT-ND4L (P92667), MT-ND4 (P92668), MT-ND5 (P92669), MT-ND6 (P92670)
- Osphranter rufus (Red kangaroo) (Macropus rufus): MT-ND1 (O78705)
- Otaria byronia (South American sea lion): MT-ND4L (Q679A3)
- Otolemur crassicaudatus (Brown greater galago) (Galago crassicaudatus): MT-ND4L (Q85DA4)
- Ovis aries (Sheep): MT-ND1 (O78747), MT-ND2 (O78748), MT-ND3 (O78753), MT-ND4L (O78754), MT-ND4 (O78755), MT-ND5 (O78756), MT-ND6 (O78757)
- Ovis canadensis (Bighorn sheep): MT-ND4L (Q7HLD2)
- Ovophis okinavensis (Ryukyu Island pit viper) (Trimeresurus okinavensis): MT-ND4 (P92681)
- Oxymycterus rufus (Red hocicudo): MT-ND4L (O21517)
- Ozimops beccarii (Beccari's free-tailed bat) (Mormopterus beccarii): MT-ND2 (Q330E5)
- Pagophilus groenlandicus (Harp seal) (Phoca groenlandica): MT-ND4L (Q679A7)
- Pan paniscus (Pygmy chimpanzee) (Bonobo): MT-ND2 (Q9T9X1), MT-ND3 (Q9T9W7), MT-ND4L (Q35588), MT-ND4 (Q9T9W6), MT-ND5 (P03916), MT-ND6 (Q9T9W5)
- Pan troglodytes (Chimpanzee): NDUFS1 (Q0MQG2), NDUFS2 (Q0MQG5), NDUFS3 (Q0MQG8), NDUFS7 (Q0MQI0), NDUFS8 (Q0MQI3), NDUFV1 (Q0MQI6), NDUFV2 (Q0MQI9), MT-ND1 (Q9T9W3), MT-ND2 (O21798), MT-ND3 (Q9T9V8), MT-ND4L (Q37809), MT-ND4 (P03906), MT-ND5 (Q35648), MT-ND6 (Q9T9V6)
- Panax ginseng (Korean ginseng): ND3 (P27062)
- Pantholops hodgsonii (Chiru) (Tibetan antelope): MT-ND4L (Q3LR84)
- Papio hamadryas (Hamadryas baboon): MT-ND1 (Q9ZXY4), MT-ND2 (Q9ZXY3), MT-ND3 (Q9ZXX7), MT-ND4L (Q9ZXX6), MT-ND5 (Q95885), MT-ND6 (Q9ZXX5)
- Paracentrotus lividus (Common sea urchin): ND1 (P12772), ND2 (P12771), ND3 (P12774), ND4L (P12773), ND4 (P12775), ND5 (P12776), ND6 (P12777)
- Paradoxurus hermaphroditus (Asian palm civet): MT-ND2 (Q85PQ0)
- Paralichthys olivaceus (Bastard halibut) (Hippoglossus olivaceus): MT-ND3 (P92817)
- Paramecium primaurelia: NAD9 (P15601)
- Paramecium tetraurelia: NAD7 (P15689), NAD9 (P15600), NAD10 (P15602), ND1 (P05513), ND2 (P15577), ND3 (P15579), ND4 (P15581), ND5 (P15584)
- Paranyctimene raptor (Unstriped tube-nosed fruit bat): MT-ND2 (Q330A3)
- Patellifolia webbiana (Patellaria webbiana) (Beta webbiana): NAD9 (Q34011)
- Patiria pectinifera (Starfish) (Asterina pectinifera): ND1 (P23650), ND2 (Q33819), ND3 (P11991), ND4L (Q33821), ND4 (P11992), ND5 (P11993), ND6 (Q33817)
- Pecten maximus (King scallop) (Pilgrim's clam): ND1 (Q96186)
- Pelomedusa subrufa (African side-necked turtle): MT-ND1 (O79670), MT-ND2 (O79671), MT-ND4 (O79677), MT-ND5 (O79678), MT-ND6 (O79679)
- Perameles gunnii (Eastern barred bandicoot): MT-ND1 (O78710), MT-ND4L (Q5QS19)
- Peromyscus boylii (Brush deermouse) (Hesperomys boylii): MT-ND3 (O21613)
- Peromyscus eremicus (Cactus mouse): MT-ND3 (O21604)
- Peromyscus gossypinus (Cotton deermouse) (Hesperomys gossypinus): MT-ND3 (Q95881)
- Peromyscus maniculatus (North American deer mouse): MT-ND3 (Q95891)
- Peromyscus melanotis (Black-eared mouse): MT-ND3 (Q95897)
- Peromyscus mexicanus (Mexican deer mouse): MT-ND3 (O21607)
- Peromyscus polionotus (Oldfield mouse): MT-ND3 (Q95921)
- Peromyscus sejugis (Santa Cruz mouse): MT-ND3 (Q96114)
- Peromyscus slevini (Slevin's mouse): MT-ND3 (Q95928)
- Peropteryx kappleri (Greater dog-like bat): MT-ND2 (Q330H2)
- Peropteryx macrotis (Lesser dog-like bat): MT-ND2 (Q330H1)
- Petaurus breviceps (Australian sugar glider): MT-ND4L (Q1MWG5)
- Petromyzon marinus (Sea lamprey): MT-ND1 (Q37603), MT-ND2 (Q35535), MT-ND3 (Q35540), MT-ND4L (Q35541), MT-ND4 (Q35542), MT-ND5 (Q35543), MT-ND6 (Q35544)
- Petunia hybrida (Petunia): ND1 (Q01300)
- Phalanger vestitus (Stein's cuscus) (Phalanger interpositus): MT-ND4L (Q1MWD9)
- Phascogale tapoatafa (Common wambenger): MT-ND4L (Q5QS58)
- Phascolarctos cinereus (Koala): MT-ND1 (O78706), MT-ND4L (Q1MWJ1)
- Phataginus tetradactyla (Long-tailed pangolin) (Uromanis tetradactyla): MT-ND1 (O78702), MT-ND4L (Q8LWT4)
- Phoca largha (Spotted seal): MT-ND4L (Q679A5)
- Phoca vitulina (Harbor seal): MT-ND1 (Q00505), MT-ND2 (Q00540), MT-ND3 (Q00541), MT-ND4L (P68310), MT-ND4 (Q00506), MT-ND5 (Q00542), MT-ND6 (Q00543)
- Phocarctos hookeri (New Zealand sea lion) (Arctocephalus hookeri): MT-ND4L (Q08HI0)
- Phocoena phocoena (Harbor porpoise): MT-ND4L (Q70RM6)
- Phodopus sungorus (Striped hairy-footed hamster) (Djungarian hamster): MT-ND3 (O21513), MT-ND4L (O21514), MT-ND4 (O21515)
- Phyllostomus elongatus (Lesser spear-nosed bat): MT-ND1 (Q8M892)
- Phyllotis darwinii (Darwin's leaf-eared mouse): MT-ND3 (O21546)
- Physeter macrocephalus (Sperm whale) (Physeter catodon): MT-ND4L (Q9MES8)
- Phytophthora infestans (Potato late blight agent) (Botrytis infestans): ND4L (Q37598), ND5 (P50366)
- Piliocolobus badius (Western red colobus) (Procolobus badius): MT-ND4L (Q15GM1)
- Pinus sylvestris (Scotch pine): NAD3 (Q36664)
- Pipistrellus abramus (Japanese pipistrelle) (Pipistrellus javanicus abramus): MT-ND4L (Q94YC5)
- Pisaster ochraceus (Ochre sea star) (Asterias ochracea): ND1 (P24995), ND2 (P24996), ND3 (P24997), ND4L (P25000), NAD4 (P24998), ND5 (P24999)
- Pisum sativum (Garden pea) (Lathyrus oleraceus): NDH5 (Q35639)
- Platanista minor (Indus river dolphin) (Platanista gangetica subsp. minor): MT-ND4L (Q70RU1)
- Platyrrhinus brachycephalus (Short-headed broad-nosed bat): MT-ND4L (Q1HUZ6)
- Platyrrhinus dorsalis (Thomas's broad-nosed bat) (Vampyrops dorsalis): MT-ND4L (Q1HUZ9)
- Platyrrhinus helleri (Heller's broad-nosed bat) (Vampyrops helleri): MT-ND4L (Q1HV02)
- Podomys floridanus (Florida mouse) (Hesperomys floridanus): MT-ND3 (O21616)
- Podospora anserina (strain S / ATCC MYA-4624 / DSM 980 / FGSC 10383) (Pleurage anserina): ND1 (P19041), ND2 (P15578), ND3 (P15580), ND4L (P20680), ND4 (P15582), ND5 (P20679), ND6 (P15959)
- Polypterus ornatipinnis (Ornate bichir): MT-ND1 (Q96182), MT-ND2 (Q95910), MT-ND3 (Q95915), MT-ND4L (Q95916), MT-ND4 (Q95917), MT-ND5 (Q95918), MT-ND6 (Q95919)
- Pongo abelii (Sumatran orangutan) (Pongo pygmaeus abelii): NDUFS1 (P0CB67), NDUFS7 (P0CB83), NDUFS8 (P0CB97), MT-ND1 (P92690), MT-ND2 (P92691), MT-ND3 (P92697), MT-ND4L (P61795), MT-ND4 (P92698), MT-ND5 (P92699), MT-ND6 (P92700)
- Pongo pygmaeus (Bornean orangutan): NDUFS1 (P0CB68), NDUFS2 (Q0MQG3), NDUFS3 (Q0MQG6), NDUFS7 (P0CB84), NDUFS8 (P0CB98), NDUFV1 (Q0MQI4), NDUFV2 (Q0MQI7), MT-ND1 (Q9T9X9), MT-ND2 (Q9T9X8), MT-ND3 (Q9T9X5), MT-ND4L (P61796), MT-ND4 (P03908), MT-ND5 (P03918), MT-ND6 (Q9T9X3)
- Pontoporia blainvillei (Franciscana) (Delphinus blainvillei): MT-ND4L (Q70RR5)
- Porphyra purpurea (Red seaweed) (Ulva purpurea): NAD3 (O99978)
- Porthidium nasutum (Hognosed pitviper) (Bothrops nasutus): MT-ND4 (O03772)
- Porthidium ophryomegas (Slender hognose viper): MT-ND4 (O03773)
- Potorous tridactylus (Potoroo): MT-ND4L (Q5QS06)
- Potos flavus (Kinkajou): MT-ND2 (Q2TGY5)
- Presbytis melalophos (Mitred leaf monkey) (Sumatran surili): MT-ND4L (Q15GP7)
- Priodontes maximus (Giant armadillo) (Dasypus maximus): MT-ND1 (Q70Y22)
- Procavia capensis (Rock hyrax): MT-ND4L (Q7Y8J9)
- Procyon lotor (Raccoon): MT-ND4L (Q3L6Q6)
- Prolemur simus (Greater bamboo lemur) (Hapalemur simus): MT-ND4L (Q8HC87)
- Propithecus diadema diadema (Diademed sifaka): MT-ND4L (Q9B8T5)
- Propithecus tattersalli (Golden-crowned Sifaka) (Tattersall's sifaka): MT-ND4L (Q7ISH5)
- Protobothrops elegans (Elegant pitviper) (Trimeresurus elegans): MT-ND4 (P92793)
- Protobothrops flavoviridis (Habu) (Trimeresurus flavoviridis): MT-ND4 (P92794)
- Prototheca wickerhamii: NAD7 (Q37619), NAD9 (Q37622), NAD3 (Q37625), ND4L (Q37627), ND4 (Q37617), ND6 (Q37626)
- Pseudocheirus peregrinus (Common ring-tailed possum): MT-ND4L (Q5QS45)
- Pseudosoriculus fumidus (Taiwanese brown-toothed shrew) (Episoriculus fumidus): MT-ND4L (Q953I6), MT-ND5 (Q953I4), MT-ND6 (Q953I3)
- Pteropus dasymallus (Ryukyu flying fox): MT-ND4L (Q9G6M7), MT-ND6 (Q9G6M4)
- Pteropus pumilus (Little golden-mantled flying fox): MT-ND2 (Q330A0)
- Pteropus rodricensis (Rodriguez flying fox): MT-ND2 (Q32ZZ9)
- Pteropus scapulatus (Little red flying fox): MT-ND4L (Q9G3S8), MT-ND6 (Q9G3S5)
- Pteropus vampyrus (Large flying fox): MT-ND1 (Q8M899)
- Ptychoramphus aleuticus (Cassin's auklet) (Uria aleutica): MT-ND6 (P43203)
- Puma concolor (Mountain lion) (Felis concolor): MT-ND4L (Q3L6Z6)
- Pusa caspica (Caspian seal) (Phoca caspica): MT-ND4L (Q08GZ8)
- Pusa hispida (Ringed seal) (Phoca hispida): MT-ND4L (Q08GV9)
- Pusa sibirica (Baikal seal) (Phoca sibirica): MT-ND4L (Q08GY5)
- Pylaiella littoralis (Seaweed) (Conferva littoralis): NAD7 (Q37720)
- Rangifer tarandus (Reindeer) (Cervus tarandus): MT-ND4L (Q2V0A4)
- Raphanus sativus (Radish) (Raphanus raphanistrum var. sativus): ND3 (P68159)
- Rattus norvegicus (Rat): Ndufs1 (Q66HF1), Ndufs2 (Q641Y2), Ndufv2 (P19234), Mt-nd1 (P03889), Mt-nd2 (P11662), Mt-nd3 (P05506), Mt-nd4l (P05507), Mt-nd4 (P05508), Mt-nd5 (P11661), Mt-nd6 (P03926)
- Reclinomonas americana: NAD11 (O21241), NAD7 (O21270), NAD9 (O21271), NAD10 (O21272), NAD8 (O21233), NAD3 (O21273)
- Reithrodon auritus (Bunny rat): MT-ND3 (O21569)
- Reithrodontomys fulvescens (Fulvous harvest mouse): MT-ND3 (O21592)
- Reithrodontomys megalotis (Western harvest mouse) (Reithrodon megalotis): MT-ND3 (O21590)
- Rhinoceros unicornis (Greater Indian rhinoceros): MT-ND1 (Q96189), MT-ND2 (Q96061), MT-ND3 (Q96066), MT-ND4L (Q96067), MT-ND4 (Q96068), MT-ND5 (Q96069), MT-ND6 (Q96070)
- Rhinolophus monoceros (Formosan lesser horseshoe bat): MT-ND4L (Q7I5M1), MT-ND6 (Q94VK5)
- Rhinolophus pumilus (Horseshoe bat): MT-ND3 (Q94P36), MT-ND4L (Q94N24)
- Rhinophylla pumilio (Dwarf little fruit bat): MT-ND4L (Q1HV56)
- Rhipicephalus sanguineus (Brown dog tick) (Ixodes sanguineus): ND1 (O99824), ND2 (O99817), ND3 (O99823), ND4L (O99826), ND4 (O99825), ND5 (Q9ZYM7), ND6 (O99827)
- Rhizopus oryzae (Mucormycosis agent) (Rhizopus arrhizus var. delemar): ND2 (Q3T4F3)
- Rhizopus stolonifer (Rhizopus nigricans): ND5 (P50367)
- Rhyncholestes raphanurus (Chilean shrew opossum): MT-ND4L (Q70XJ0)
- Rhynchonycteris naso (Brazilian long-nosed bat) (Vespertilio naso): MT-ND2 (Q330H0)
- Rousettus aegyptiacus (Egyptian fruit bat) (Pteropus aegyptiacus): MT-ND4L (Q401Y8)
- Rousettus amplexicaudatus (Common rousette) (Pteropus amplexicaudatus): MT-ND5 (Q76LN2)
- Rusa unicolor swinhoei (Formosan sambar) (Cervus unicolor swinhoei): MT-ND4L (Q09EG3)
- Saccopteryx bilineata (Greater white-lined bat): MT-ND2 (Q330G9)
- Saccopteryx leptura (Lesser sac-winged bat) (Lesser white-lined bat): MT-ND2 (Q330G8)
- Saguinus leucopus (Silvery-brown bare-face tamarin): MT-ND1 (Q53AV2)
- Saguinus oedipus (Cotton-top tamarin) (Oedipomidas oedipus): MT-ND1 (O78694)
- Salmo salar (Atlantic salmon): MT-ND1 (Q37676), MT-ND2 (Q35924), MT-ND3 (Q35929), MT-ND4L (Q9ZZM5), MT-ND4 (Q9ZZM4), MT-ND5 (Q9ZZM3), MT-ND6 (Q9ZZM2)
- Salmo trutta (Brown trout): MT-ND3 (O03252)
- Sapajus apella (Brown-capped capuchin) (Cebus apella): MT-ND1 (O78695)
- Sarcophilus harrisii (Tasmanian devil) (Sarcophilus laniarius): MT-ND1 (O78711)
- Sarcophyton glaucum (Toadstool umbrella leather coral): ND3 (O63850), ND4L (O63851), ND6 (O63849)
- Schizophyllum commune (Split gill fungus): ND4L (Q94ZI2), ND5 (P50368)
- Scotinomys teguina (Alston's brown mouse) (Hesperomys teguina): MT-ND3 (O21581)
- Scyliorhinus canicula (Small-spotted catshark) (Squalus canicula): MT-ND1 (O21408), MT-ND2 (O21409), MT-ND3 (O79408), MT-ND4L (O79409), MTND4 (O79410), MT-ND5 (O79411), MT-ND6 (O79412)
- Semnopithecus entellus (Northern plains gray langur) (Presbytis entellus): MT-ND4L (Q15GS3)
- Sibirionetta formosa (Baikal teal) (Anas formosa): MT-ND2 (O63775)
- Sigmodon hispidus (Hispid cotton rat): MT-ND3 (O21566), MT-ND4L (O21567)
- Sigmodon ochrognathus (Yellow-nosed cotton rat): MT-ND3 (O21563)
- Simulium vittatum (Striped black fly): ND1 (P50659), ND4 (P50660)
- Sistrurus miliarius (Pigmy rattlesnake) (Crotalus miliarius): MT-ND4 (O03778)
- Sminthopsis crassicaudata (Fat-tailed dunnart) (Phascogale crassicaudata): MT-ND1 (O78715), MT-ND4L (Q32US1)
- Sminthopsis douglasi (Julia creek dunnart): MT-ND4L (Q5QS84)
- Sminthopsis macroura (Stripe-faced dunnart): MT-ND1 (O78712)
- Solanum tuberosum (Potato): Q43644, NAD7 (P80264), NAD9 (P80261), Q43844, P80269, ND3 (O99869), P80268, P80263, P80262, P80729, P80730, P80731
- Sorex unguiculatus (Long-clawed shrew): MT-ND4L (Q94YD6)
- Squalus acanthias (Spiny dogfish): MT-ND1 (Q9ZZ54), MT-ND2 (Q9ZZ53), MT-ND3 (Q9ZZ47), MT-ND4L (Q9ZZ46), MT-ND4 (Q9ZZ45), MT-ND5 (Q9ZZ44), MT-ND6 (Q9ZZ43)
- Stenoderma rufum (Red fruit bat) (Desmarest's red fig-eating bat): MT-ND4L (Q1HV53)
- Strongylocentrotus purpuratus (Purple sea urchin): ND1 (P15548), ND2 (P15549), ND3 (P15550), ND4L (P15554), ND4 (P15551), ND5 (P15552), ND6 (P15553)
- Struthio camelus (Common ostrich): MT-ND1 (O21397), MT-ND2 (O21398), MT-ND3 (O79102), MT-ND4L (O21405), MT-ND4 (O21406), MT-ND5 (Q35813), MT-ND6 (O21407)
- Sturnira lilium (Lesser yellow-shouldered bat): MT-ND4L (Q1HV59)
- Suncus etruscus (Etruscan shrew) (White-toothed pygmy shrew): MT-ND2 (Q2TQ12)
- Suncus megalurus (Climbing shrew) (Sylvisorex megalura): MT-ND2 (Q2TQ18)
- Suricata suricatta (Meerkat): MT-ND2 (Q85PQ2)
- Sus scrofa (Pig): MT-ND1 (O79874), MT-ND2 (O79875), MT-ND3 (O79880), MT-ND4L (P56632), MT-ND4 (O79881), MT-ND5 (Q9TDR1), MT-ND6 (O79882)
- Syconycteris australis (Southern blossom bat): MT-ND2 (Q32ZZ5)
- Sylvisorex granti (Grant's forest shrew): MT-ND2 (Q2TQ17)
- Sylvisorex johnstoni (Johnston's forest shrew): MT-ND2 (Q2TQ20)
- Sylvisorex lunaris (Moon forest shrew): MT-ND2 (Q2TQ19)
- Sylvisorex ollula (Greater forest shrew): MT-ND2 (Q2TQ15)
- Symphalangus syndactylus (Siamang) (Hylobates syndactylus): MT-ND2 (Q34799)
- Synthliboramphus antiquus (Ancient murrelet): MT-ND6 (P43204)
- Synthliboramphus hypoleucus (Guadalupe murrelet): MT-ND6 (P43205)
- Synthliboramphus wumizusume (Japanese murrelet) (Uria wumizusume): MT-ND6 (P43206)
- Tachyglossus aculeatus aculeatus (Southeast Australian short-beaked echidna): MT-ND1 (O78714), MT-ND4 (Q8W9G4), MT-ND6 (Q8W9G2)
- Tadarida insignis (Oriental free-tailed bat): MT-ND1 (Q8M888)
- Talaromyces marneffei (Penicillium marneffei): nd4L (Q6V9E0), nad5 (Q6V9D9)
- Talpa europaea (European mole): MT-ND4L (Q9MJA8)
- Tamandua tetradactyla (Southern anteater) (Myrmecophaga tetradactyla): MT-ND1 (O78699), MT-ND4L (Q8LWN4)
- Tamias sibiricus (Siberian chipmunk) (Eutamias sibiricus): MT-ND1 (O78698)
- Taphozous melanopogon (Black-bearded tomb bat): MT-ND1 (Q8M894)
- Tarsipes rostratus (Honey possum): MT-ND4L (Q5QS71)
- Taxidea taxus (American badger) (Ursus taxus): MT-ND4L (Q3L6R7)
- Tetraodon nigroviridis (Spotted green pufferfish) (Chelonodon nigroviridis): MT-ND1 (Q4JQI7), MT-ND2 (Q4JQI6), MT-ND3 (Q4JQI0), MT-ND4L (Q4JQH9), MT-ND4 (Q4JQH8), MT-ND5 (Q4JQH7), MT-ND6 (Q4JQH6)
- Tetraselmis subcordiformis (Marine green alga) (Carteria subcordiformis): ND3 (Q36518)
- Thermus thermophilus (strain ATCC 27634 / DSM 579 / HB8): nox (Q60049)
- Thoopterus nigrescens (Swift fruit bat) (Cynopterus marginatus nigrescens): MT-ND2 (Q32ZZ4)
- Thylamys elegans (Elegant fat-tailed mouse opossum): MT-ND4L (Q70XG4)
- Thymallus arcticus (Arctic grayling) (Salmo arcticus): MT-ND1 (O48358)
- Thyroptera tricolor (Spix's disk-winged bat): MT-ND2 (Q330B2)
- Tolypeutes matacus (Southern three-banded armadillo): MT-ND1 (Q70Y23)
- Trachypithecus obscurus (Dusky leaf-monkey) (Presbytis obscura): MT-ND4L (Q5BU90)
- Trachypithecus poliocephalus (White-headed langur) (Presbytis leucocephalus): MT-ND4L (O21787)
- Trichoderma reesei (Filamentous fungus) (Hypocrea jecorina): ND4L (Q8SHP8), nd5 (Q8SHP7)
- Trichophyton rubrum (Athlete's foot fungus) (Epidermophyton rubrum): ND1 (Q9ZZ38), ND4L (Q01562), ND4 (Q36834), ND5 (Q01561), ND6 (Q36836)
- Trichosurus vulpecula (Brush-tailed possum): MT-ND1 (O78707), MT-ND4L (Q952R8)
- Trimeresurus albolabris (White-lipped pit viper) (Cryptelytrops albolabris): MT-ND4 (O03780)
- Trimeresurus cantori (Cantor's pit viper) (Cryptelytrops cantori): MT-ND4 (O03792)
- Trimeresurus stejnegeri (Chinese green tree viper) (Viridovipera stejnegeri): MT-ND4 (P92759)
- Trimorphomyces papilionaceus (Jelly fungus): ND4L (Q36832)
- Triticum aestivum (Wheat): ND1 (Q01148), ND3 (P60160), ND4 (P27572), ND5 (Q37680), ND6 (Q02500)
- Tropidolaemus wagleri (Wagler's pit viper) (Trimeresurus wagleri): MT-ND4 (O03807)
- Trypanosoma brucei brucei: NAD7 (P21301), NDHK (Q26783), M-ISP1 (P30826), ND5 (P04540)
- Uria aalge (Common mure) (Colymbus aalge): MT-ND6 (P43207)
- Uria lomvia (Thick-billed murre): MT-ND6 (P43208)
- Uroderma bilobatum (Tent-making bat): MT-ND4L (Q1HV11)
- Urotrichus talpoides (Japanese shrew mole): MT-ND4L (Q7Y8D5), MT-ND6 (Q7Y8D2)
- Ursus americanus (American black bear) (Euarctos americanus): MT-ND4L (Q8SJJ1)
- Ursus arctos (Brown bear) (Grizzly bear): MT-ND4L (Q8SJH9)
- Ursus maritimus (Polar bear) (Thalarctos maritimus): MT-ND4L (Q8SJG7)
- Urva javanica (Javan mongoose) (Herpestes javanicus): MT-ND4L (Q5I195)
- Vampyressa bidens (Bidentate yellow-eared bat) (Vampyriscus bidens): MT-ND4L (Q1HV29)
- Vampyressa brocki (Brock's yellow-eared bat): MT-ND4L (Q1HV23)
- Vampyressa melissa (Melissa's yellow-eared bat): MT-ND4L (Q1HUX8)
- Vampyressa pusilla (Southern little yellow-eared bat): MT-ND4L (Q1HUX2)
- Vampyressa thyone (Northern little yellow-eared bat): MT-ND4L (Q1HUW0)
- Vampyriscus nymphaeus (Striped yellow-eared bat) (Vampyressa nymphaea): MT-ND4L (Q1HV14)
- Vampyrodes caraccioli (Great stripe-faced bat): MT-ND4L (Q1HV05)
- Varanus baritji (Black-spotted ridge-tailed monitor) (Varanus insulanicus baritji): MT-ND1 (Q94VK0), MT-ND2 (Q94VJ9)
- Varanus dumerilii (Dumeril's monitor): MT-ND1 (Q94YT7)
- Varanus flavescens (Yellow monitor) (Monitor flavescens): MT-ND1 (Q94VI4)
- Varanus jobiensis (Peach throat monitor): MT-ND1 (Q94VF8)
- Varanus melinus (Quince monitor lizard): MT-ND2 (Q94VE5)
- Varanus nebulosus (Clouded monitor) (Varanus bengalensis nebulosus): MT-ND2 (Q94VJ5)
- Varanus rudicollis (Rough-necked monitor lizard): MT-ND1 (Q94VC3)
- Varanus timorensis (Timor monitor): MT-ND2 (Q94V92)
- Varecia rubra (Red ruffed lemur) (Varecia variegata rubra): MT-ND4L (Q8HBG2)
- Varecia variegata variegata (Black and white ruffed lemur): MT-ND4L (Q8HBG1)
- Vicugna pacos (Alpaca) (Lama pacos): MT-ND4L (Q9MEI2)
- Viverra tangalunga (Malayan civet): MT-ND2 (Q85PQ1)
- Vombatus ursinus (Common wombat): MT-ND1 (O78708), MT-ND4L (Q8W9B6)
- Vulpes lagopus (Arctic fox) (Alopex lagopus): MT-ND4L (Q3L6X2)
- Vulpes vulpes (Red fox): MT-ND2 (Q534D9), MT-ND4L (Q08GU6)
- Wickerhamomyces canadensis (Yeast) (Pichia canadensis): ND1 (P48901), ND2 (P48906), ND3 (P48913), ND4L (Q36903), ND4 (P48917), ND5 (Q37024), ND6 (P48927)
- Xenopus laevis (African clawed frog): mt-nd1 (P03890), mt-nd2 (P03894), mt-nd3 (P03900), mt-nd4l (P03904), mt-nd4 (P03912), mt-nd5 (P03922), mt-nd6 (P03927)
- Yarrowia lipolytica (strain CLIB 122 / E 150) (Yeast) (Candida lipolytica): ND1 (Q9B6E8), ND2 (Q9B6C8), ND3 (Q9B6C7), ND4L (Q9B6D4), ND4 (Q9B6D6), ND5 (Q9B6D3), ND6 (Q9B6E9)
- Zaedyus pichiy (Pichi) (Darwin's armadillo): MT-ND1 (Q70Y24)
- Zaglossus bruijni (Western long-beaked echidna): MT-ND1 (O78713), MT-ND4L (Q5ZNA2), MT-ND4 (Q5ZNA1)
- Zalophus californianus (California sealion): MT-ND4L (Q08HK6)
- Zea mays (Maize): ND3 (P16265), ND5 (Q36284)
- Ziphius cavirostris (Cuvier's beaked whale) (Goose-beaked whale): MT-ND4L (Q69B86)
